# PLCL1
Organism: Homo sapiens
Identifier: Q15111
Protein name: Inactive phospholipase C-like protein 1

Regulation collected from pathway and interaction resources:
1. PRKACA (cAMP-dependent protein kinase catalytic subunit alpha) acts on PLCL1 [Kinexus; PMID 16854455]
2. Signalling regulators without a cited paper, each activates PLCL1: MTG1 [Cui2007, Wang]
3. FOXP3 (Forkhead box protein P3) regulates transcription of PLCL1 [HTRIdb; PMID 20554955]
4. Phosphorylation at Thr246 by PRKACA [KEA, PhosphoSite; PMID 16854455]

Intercellular roles and location: intracellular